A biochemical reaction

Equation
L-Phenylalanine + Oxygen + [Reduced NADPH---hemoprotein reductase] <=> N-Hydroxy-L-phenylalanine + [Oxidized NADPH---hemoprotein reductase] + H2O

Compounds
* H2O (C00001, H2O)
* Oxygen (C00007, O2)
* L-Phenylalanine (C00079, C9H11NO2)
* [Reduced NADPH---hemoprotein reductase] (C03024)
* [Oxidized NADPH---hemoprotein reductase] (C03161)
* N-Hydroxy-L-phenylalanine (C19712, C9H11NO3)

Substrate-product pairs
* NADPH / NADP+ (RC00001)
* L-Phenylalanine / N-Hydroxy-L-phenylalanine (RC00365)

Pathways
* Cyanoamino acid metabolism (map00460)
* Metabolic pathways (map01100)
* Biosynthesis of secondary metabolites (map01110)

The reaction described above: L-phenylalanine,NADPH:oxygen oxidoreductase (N-hydroxylating)
KEGG reaction R09579

Enzymes
* phenylalanine N-monooxygenase (EC 1.14.14.40)

Orthologs
* phenylalanine N-monooxygenase (CYP79A2, K12153): Arabidopsis CYP79A2, CYP79A3P

Comment
* the first step of three-step reaction (see R09578, R09579+R09580+R09581)

Cross-references
* RHEA: 24995
